iAF1260b: Transport, Outer Membrane Porin (part 1 of 2)
Organism: Escherichia coli str. K-12 substr. MG1655
248 reactions and 7 genes.
The model file names no subsystems; reactions are grouped by the subsystem or pathway that their identifiers have in BiGG, VMH, KEGG or MetaCyc, so a group may be only a fragment of its pathway.

1. Dihydroxyphenylacetaldehyde transport via diffusion (extracellular to periplasm)
   3,4-Dihydroxyphenylacetaldehyde [extracellular space] <-> 3,4-Dihydroxyphenylacetaldehyde [periplasm]
   Genes: phoE [b0241] or ompN [b1377] or ompC [b2215] or ompF [b0929]

2. 3AMP transport via diffusion (extracellular to periplasm)
   3 AMP [extracellular space] <-> 3 AMP [periplasm]
   Genes: ompF [b0929] or phoE [b0241] or ompN [b1377] or ompC [b2215]

3. (R)-Propane-1,2-diol transport via diffusion (extracellular to periplasm)
   (R)-Propane-1,2-diol [extracellular space] <-> (R)-Propane-1,2-diol [periplasm]
   Genes: ompF [b0929] or ompN [b1377] or ompC [b2215] or phoE [b0241]

4. 3CMP transport via diffusion (extracellular to periplasm)
   3 CMP [extracellular space] <-> 3 CMP [periplasm]
   Genes: ompF [b0929] or ompC [b2215] or ompN [b1377] or phoE [b0241]

5. 3GMP transport via diffusion (extracellular to periplasm)
   Guanosine 3 phosphate [extracellular space] <-> Guanosine 3 phosphate [periplasm]
   Genes: ompC [b2215] or phoE [b0241] or ompF [b0929] or ompN [b1377]

6. (S)-Propane-1,2-diol transport via diffusion (extracellular to periplasm)
   (S)-Propane-1,2-diol [extracellular space] <-> (S)-Propane-1,2-diol [periplasm]
   Genes: ompF [b0929] or ompN [b1377] or ompC [b2215] or phoE [b0241]

7. 23cAMP transport via diffusion (extracellular to periplasm)
   2',3'-Cyclic AMP [extracellular space] <-> 2',3'-Cyclic AMP [periplasm]
   Genes: ompC [b2215] or ompN [b1377] or phoE [b0241] or ompF [b0929]

8. 23cCMP transport via diffusion (extracellular to periplasm)
   2',3'-Cyclic CMP [extracellular space] <-> 2',3'-Cyclic CMP [periplasm]
   Genes: ompF [b0929] or phoE [b0241] or ompN [b1377] or ompC [b2215]

9. 23cGMP transport via diffusion (extracellular to periplasm)
   2',3'-Cyclic GMP [extracellular space] <-> 2',3'-Cyclic GMP [periplasm]
   Genes: phoE [b0241] or ompC [b2215] or ompN [b1377] or ompF [b0929]

10. 23cUMP transport via diffusion (extracellular to periplasm)
   2',3'-Cyclic UMP [extracellular space] <-> 2',3'-Cyclic UMP [periplasm]
   Genes: ompF [b0929] or ompN [b1377] or ompC [b2215] or phoE [b0241]

11. 2,3-diaminopropionate transport via diffusion
   2,3-diaminopropionate [extracellular space] <-> 2,3-diaminopropionate [periplasm]
   Genes: ompF [b0929] or ompN [b1377] or ompC [b2215] or phoE [b0241]

12. Meso-2,6-Diaminoheptanedioate transport via diffusion (extracellular to periplasm)
   Meso-2,6-Diaminoheptanedioate [extracellular space] <-> Meso-2,6-Diaminoheptanedioate [periplasm]
   Genes: phoE [b0241] or ompC [b2215] or ompN [b1377] or ompF [b0929]

13. Acetaldehyde transport via diffusion (extracellular to periplasm)
   Acetaldehyde [extracellular space] <-> Acetaldehyde [periplasm]
   Genes: ompF [b0929] or phoE [b0241] or ompC [b2215] or ompN [b1377]

14. N-acetyl-D-galactosamine 1-phosphate transport via diffusion (extracellular to periplasm)
   N-Acetyl-D-galactosamine 1-phosphate [extracellular space] <-> N-Acetyl-D-galactosamine 1-phosphate [periplasm]
   Genes: ompF [b0929] or ompN [b1377] or ompC [b2215] or phoE [b0241]

15. LalaDgluMdap (tripeptide) transport via diffusion (extracellular to periplasm)
   L-alanine-D-glutamate-meso-2,6-diaminoheptanedioate [extracellular space] <-> L-alanine-D-glutamate-meso-2,6-diaminoheptanedioate [periplasm]
   Genes: ompF [b0929] or ompN [b1377] or ompC [b2215] or phoE [b0241]

16. 3UMP transport via diffusion (extracellular to periplasm)
   3 UMP [extracellular space] <-> 3 UMP [periplasm]
   Genes: phoE [b0241] or ompC [b2215] or ompN [b1377] or ompF [b0929]

17. 4-hydroxyphenylacetaldehyde transport via diffusion (extracellular to periplasm)
   4-Hydroxyphenylacetaldehyde [extracellular space] <-> 4-Hydroxyphenylacetaldehyde [periplasm]
   Genes: ompC [b2215] or ompN [b1377] or phoE [b0241] or ompF [b0929]

18. Agmatine transport via diffusion (extracellular to periplasm)
   Agmatine [extracellular space] <-> Agmatine [periplasm]
   Genes: ompC [b2215] or ompN [b1377] or phoE [b0241] or ompF [b0929]

19. N-acetyl-D-galactosamine transport via diffusion (extracellular to periplasm)
   N-Acetyl-D-galactosamine [extracellular space] <-> N-Acetyl-D-galactosamine [periplasm]
   Genes: ompN [b1377] or ompC [b2215] or phoE [b0241] or ompF [b0929]

20. LalaDgluMdapDala (pentapeptide) transport via diffusion (extracellular to periplasm)
   L-alanine-D-glutamate-meso-2,6-diaminoheptanedioate-D-alanine [extracellular space] <-> L-alanine-D-glutamate-meso-2,6-diaminoheptanedioate-D-alanine [periplasm]
   Genes: ompN [b1377] or ompC [b2215] or phoE [b0241] or ompF [b0929]

21. N-acetyl-D-glucosamine 1-phosphate transport via diffusion (extracellular to periplasm)
   N-Acetyl-D-glucosamine 1-phosphate [extracellular space] <-> N-Acetyl-D-glucosamine 1-phosphate [periplasm]
   Genes: ompF [b0929] or ompC [b2215] or ompN [b1377] or phoE [b0241]

22. 5-Dehydro-D-gluconate transport via diffusion (extracellular to periplasm)
   5-Dehydro-D-gluconate [extracellular space] <-> 5-Dehydro-D-gluconate [periplasm]
   Genes: ompF [b0929] or phoE [b0241] or ompN [b1377] or ompC [b2215]

23. N-Acetyl-D-glucosamine transport via diffusion (extracellular to periplasm)
   N-Acetyl-D-glucosamine [extracellular space] <-> N-Acetyl-D-glucosamine [periplasm]
   Genes: ompF [b0929] or phoE [b0241] or ompC [b2215] or ompN [b1377]

24. Alpha-ketoglutarate transport via diffusion (extracellular to periplasm)
   2-Oxoglutarate [extracellular space] <-> 2-Oxoglutarate [periplasm]
   Genes: ompF [b0929] or ompC [b2215] or ompN [b1377] or phoE [b0241]

25. 4-aminobutyrate transport via diffusion (extracellular to periplasm)
   4-Aminobutanoate [extracellular space] <-> 4-Aminobutanoate [periplasm]
   Genes: ompF [b0929] or phoE [b0241] or ompN [b1377] or ompC [b2215]

26. D-alanyl-D-alanine (DalaDala) transport via diffusion (extracellular to periplasm)
   D-Alanyl-D-alanine [extracellular space] <-> D-Alanyl-D-alanine [periplasm]
   Genes: ompC [b2215] or ompN [b1377] or phoE [b0241] or ompF [b0929]

27. Acetoacetate transport via diffusion (extracellular to periplasm)
   Acetoacetate [extracellular space] <-> Acetoacetate [periplasm]
   Genes: phoE [b0241] or ompC [b2215] or ompN [b1377] or ompF [b0929]

28. AMP transport via diffusion (extracellular to periplasm)
   AMP [extracellular space] <-> AMP [periplasm]
   Genes: phoE [b0241] or ompC [b2215] or ompN [b1377] or ompF [b0929]

29. GlcNAc-anhMurNAc transport via diffusion (extracellular to periplasm)
   N-Acetyl-D-glucosamine(anhydrous)N-Acetylmuramic acid [extracellular space] <-> N-Acetyl-D-glucosamine(anhydrous)N-Acetylmuramic acid [periplasm]
   Genes: ompF [b0929] or ompN [b1377] or ompC [b2215] or phoE [b0241]

30. L-alanine transport via diffusion (extracellular to periplasm)
   L-Alanine [extracellular space] <-> L-Alanine [periplasm]
   Genes: ompF [b0929] or ompN [b1377] or ompC [b2215] or phoE [b0241]

31. N-acetyl-D-mannosamine transport via diffusion (extracellular to periplasm)
   N-Acetyl-D-mannosamine [extracellular space] <-> N-Acetyl-D-mannosamine [periplasm]
   Genes: ompF [b0929] or ompC [b2215] or ompN [b1377] or phoE [b0241]

32. Allantoin transport via diffusion (extracellular to periplasm)
   Allantoin [extracellular space] <-> Allantoin [periplasm]
   Genes: ompC [b2215] or ompN [b1377] or phoE [b0241] or ompF [b0929]

33. N-acetylmuramate transport via diffusion (extracellular to periplasm)
   N-Acetylmuramate [extracellular space] -> N-Acetylmuramate [periplasm]
   Genes: ompF [b0929] or ompC [b2215] or ompN [b1377] or phoE [b0241]

34. Allose transport via diffusion (extracellular to periplasm)
   D-Allose [extracellular space] <-> D-Allose [periplasm]
   Genes: ompC [b2215] or ompN [b1377] or phoE [b0241] or ompF [b0929]

35. L-arabinose transport via diffusion (extracellular to periplasm)
   L-Arabinose [extracellular space] <-> L-Arabinose [periplasm]
   Genes: phoE [b0241] or ompN [b1377] or ompC [b2215] or ompF [b0929]

36. L-arginine transport via diffusion (extracellular to periplasm)
   L-Arginine [extracellular space] <-> L-Arginine [periplasm]
   Genes: phoE [b0241] or ompN [b1377] or ompC [b2215] or ompF [b0929]

37. L-ascorbate transport via diffusion (extracellular to periplasm)
   L-Ascorbate [extracellular space] <-> L-Ascorbate [periplasm]
   Genes: phoE [b0241] or ompN [b1377] or ompC [b2215] or ompF [b0929]

38. L-asparagine transport via diffusion (extracellular to periplasm)
   L-Asparagine [extracellular space] <-> L-Asparagine [periplasm]
   Genes: ompF [b0929] or ompC [b2215] or ompN [b1377] or phoE [b0241]

39. Butanesulfonate transport via diffusion (extracellular to periplasm)
   Butanesulfonate [extracellular space] <-> Butanesulfonate [periplasm]
   Genes: ompF [b0929] or phoE [b0241] or ompC [b2215] or ompN [b1377]

40. Arsenite transport via diffusion (extracellular to periplasm)
   Arsenite [extracellular space] <-> Arsenite [periplasm]
   Genes: phoE [b0241] or ompN [b1377] or ompC [b2215] or ompF [b0929]

41. Butyrate transport via diffusion (extracellular to periplasm)
   Butyrate (n-C4:0) [extracellular space] <-> Butyrate (n-C4:0) [periplasm]
   Genes: ompF [b0929] or ompC [b2215] or ompN [b1377] or phoE [b0241]

42. Calcium (Ca+2) transport via diffusion (extracellular to periplasm), EC 3.6.3.8
   Calcium [extracellular space] <-> Calcium [periplasm]
   Genes: phoE [b0241] or ompN [b1377] or ompC [b2215] or ompF [b0929]

43. L-aspartate transport via diffusion (extracellular to periplasm)
   L-Aspartate [extracellular space] <-> L-Aspartate [periplasm]
   Genes: phoE [b0241] or ompN [b1377] or ompC [b2215] or ompF [b0929]

44. Beta-alanine transport via diffusion (extracellular to periplasm)
   Beta-Alanine [extracellular space] <-> Beta-Alanine [periplasm]
   Genes: ompF [b0929] or ompC [b2215] or ompN [b1377] or phoE [b0241]

45. Cadmium (Cd+2) transport via diffusion (extracellular to periplasm)
   Cadmium [extracellular space] <-> Cadmium [periplasm]
   Genes: phoE [b0241] or ompN [b1377] or ompC [b2215] or ompF [b0929]

46. L-Cysteinylglycine transport via diffusion (extracellular to periplasm)
   Cys Gly [extracellular space] <-> Cys Gly [periplasm]
   Genes: ompF [b0929] or ompN [b1377] or ompC [b2215] or phoE [b0241]

47. Choline transport via diffusion (extracellular to periplasm)
   Choline [extracellular space] <-> Choline [periplasm]
   Genes: phoE [b0241] or ompN [b1377] or ompC [b2215] or ompF [b0929]

48. O-Acetyl-L-serine transport via diffusion (extracellular to periplasm)
   O-Acetyl-L-serine [extracellular space] <-> O-Acetyl-L-serine [periplasm]
   Genes: ompF [b0929] or ompN [b1377] or ompC [b2215] or phoE [b0241]

49. Citrate transport via diffusion (extracellular to periplasm)
   Citrate [extracellular space] <-> Citrate [periplasm]
   Genes: ompF [b0929] or ompC [b2215] or ompN [b1377] or phoE [b0241]

50. Acetate transport via diffusion (extracellular to periplasm)
   Acetate [extracellular space] <-> Acetate [periplasm]
   Genes: ompF [b0929] or ompN [b1377] or ompC [b2215] or phoE [b0241]

51. L-carnitine transport via diffusion (extracellular to periplasm)
   L-Carnitine [extracellular space] <-> L-Carnitine [periplasm]
   Genes: ompF [b0929] or ompN [b1377] or ompC [b2215] or phoE [b0241]

52. Cytosine transport via diffusion (extracellular to periplasm)
   Cytosine [extracellular space] <-> Cytosine [periplasm]
   Genes: phoE [b0241] or ompC [b2215] or ompF [b0929] or ompN [b1377]

53. Chloride (Cl-1) transport via diffusion (extracellular to periplasm)
   Chloride [extracellular space] <-> Chloride [periplasm]
   Genes: ompF [b0929] or ompN [b1377] or ompC [b2215] or phoE [b0241]

54. CMP transport via diffusion (extracellular to periplasm)
   CMP [extracellular space] <-> CMP [periplasm]
   Genes: ompF [b0929] or phoE [b0241] or ompN [b1377] or ompC [b2215]

55. CO2 transport via diffusion (extracellular to periplasm)
   CO2 [extracellular space] <-> CO2 [periplasm]
   Genes: ompF [b0929] or ompN [b1377] or ompC [b2215] or phoE [b0241]

56. Copper (Cu+2) transport via diffusion (extracellular to periplasm)
   Copper [extracellular space] <-> Copper [periplasm]
   Genes: ompF [b0929] or phoE [b0241] or ompN [b1377] or ompC [b2215]

57. Cobalt (Co+2) transport via diffusion (extracellular to periplasm)
   Co2+ [extracellular space] <-> Co2+ [periplasm]
   Genes: ompN [b1377] or ompC [b2215] or phoE [b0241] or ompF [b0929]

58. Copper (Cu+1) transport via diffusion (extracellular to periplasm)
   Cu+ [extracellular space] <-> Cu+ [periplasm]
   Genes: ompF [b0929] or phoE [b0241] or ompN [b1377] or ompC [b2215]

59. Cyanide transport via diffusion (extracellular to periplasm)
   Hydrogen cyanide [extracellular space] <-> Hydrogen cyanide [periplasm]
   Genes: ompF [b0929] or ompN [b1377] or ompC [b2215] or phoE [b0241]

60. Adenine transport via diffusion (extracellular to periplasm)
   Adenine [extracellular space] <-> Adenine [periplasm]
   Genes: ompC [b2215] or ompN [b1377] or phoE [b0241] or ompF [b0929]

61. Cyanate transport via diffusion (extracellular to periplasm)
   Cyanate [extracellular space] <-> Cyanate [periplasm]
   Genes: ompF [b0929] or ompN [b1377] or ompC [b2215] or phoE [b0241]

62. D-Alanine transport via diffusion (extracellular to periplasm)
   D-Alanine [extracellular space] <-> D-Alanine [periplasm]
   Genes: ompF [b0929] or phoE [b0241] or ompC [b2215] or ompN [b1377]

63. DAMP transport via diffusion (extracellular to periplasm)
   DAMP [extracellular space] <-> DAMP [periplasm]
   Genes: ompF [b0929] or phoE [b0241] or ompC [b2215] or ompN [b1377]

64. D-cysteine transport via diffusion (extracellular to periplasm)
   D-Cysteine [extracellular space] <-> D-Cysteine [periplasm]
   Genes: ompN [b1377] or ompC [b2215] or phoE [b0241] or ompF [b0929]

65. 1,5-Diaminopentane transport via diffusion (extracellular to periplasm)
   1,5-Diaminopentane [extracellular space] <-> 1,5-Diaminopentane [periplasm]
   Genes: phoE [b0241] or ompC [b2215] or ompN [b1377] or ompF [b0929]

66. L-cysteine transport via diffusion (extracellular to periplasm)
   L-Cysteine [extracellular space] <-> L-Cysteine [periplasm]
   Genes: ompF [b0929] or phoE [b0241] or ompC [b2215] or ompN [b1377]

67. Cytidine transport via diffusion (extracellular to periplasm)
   Cytidine [extracellular space] <-> Cytidine [periplasm]
   Genes: ompC [b2215] or ompN [b1377] or phoE [b0241] or ompF [b0929]

68. Decanoate transport via diffusion (extracellular to periplasm)
   Decanoate (n-C10:0) [extracellular space] <-> Decanoate (n-C10:0) [periplasm]
   Genes: phoE [b0241] or ompC [b2215] or ompN [b1377] or ompF [b0929]

69. DCMP transport via diffusion (extracellular to periplasm)
   DCMP [extracellular space] <-> DCMP [periplasm]
   Genes: phoE [b0241] or ompC [b2215] or ompN [b1377] or ompF [b0929]

70. 2-dehydro-3-deoxy-D-gluconate transport via diffusion (extracellular to periplasm)
   2-Dehydro-3-deoxy-D-gluconate [extracellular space] <-> 2-Dehydro-3-deoxy-D-gluconate [periplasm]
   Genes: ompN [b1377] or ompC [b2215] or phoE [b0241] or ompF [b0929]

71. DGMP transport via diffusion (extracellular to periplasm)
   DGMP [extracellular space] <-> DGMP [periplasm]
   Genes: ompF [b0929] or ompC [b2215] or ompN [b1377] or phoE [b0241]

72. Dimethyl sulfoxide transport via diffusion (extracellular to periplasm)
   Dimethyl sulfoxide [extracellular space] <-> Dimethyl sulfoxide [periplasm]
   Genes: ompC [b2215] or ompN [b1377] or ompF [b0929] or phoE [b0241]

73. Dimethyl sulfide transport via diffusion (extracellular to periplasm)
   Dimethyl sulfide [extracellular space] <-> Dimethyl sulfide [periplasm]
   Genes: ompF [b0929] or phoE [b0241] or ompC [b2215] or ompN [b1377]

74. Deoxyguanosine transport via diffusion (extracellular to periplasm)
   Deoxyguanosine [extracellular space] <-> Deoxyguanosine [periplasm]
   Genes: ompF [b0929] or ompN [b1377] or ompC [b2215] or phoE [b0241]

75. Dihydroxyacetone transport via diffusion (extracellular to periplasm)
   Dihydroxyacetone [extracellular space] <-> Dihydroxyacetone [periplasm]
   Genes: ompF [b0929] or phoE [b0241] or ompC [b2215] or ompN [b1377]

76. Dopamine transport via diffusion (extracellular to periplasm)
   Dopamine [extracellular space] <-> Dopamine [periplasm]
   Genes: phoE [b0241] or ompN [b1377] or ompC [b2215] or ompF [b0929]

77. D-serine transport via diffusion (extracellular to periplasm)
   D-Serine [extracellular space] <-> D-Serine [periplasm]
   Genes: ompF [b0929] or phoE [b0241] or ompC [b2215] or ompN [b1377]

78. DTMP transport via diffusion (extracellular to periplasm)
   DTMP [extracellular space] <-> DTMP [periplasm]
   Genes: ompC [b2215] or ompN [b1377] or phoE [b0241] or ompF [b0929]

79. DUMP transport via diffusion (extracellular to periplasm)
   DUMP [extracellular space] <-> DUMP [periplasm]
   Genes: ompN [b1377] or ompC [b2215] or phoE [b0241] or ompF [b0929]

80. DIMP transport via diffusion (extracellular to periplasm)
   DIMP C10H12N4O7P [extracellular space] <-> DIMP C10H12N4O7P [periplasm]
   Genes: ompC [b2215] or phoE [b0241] or ompF [b0929] or ompN [b1377]

81. Deoxyinosine transport via diffusion (extracellular to periplasm)
   Deoxyinosine [extracellular space] <-> Deoxyinosine [periplasm]
   Genes: ompN [b1377] or ompC [b2215] or phoE [b0241] or ompF [b0929]

82. D-lactate transport via diffusion (extracellular to periplasm)
   D-Lactate [extracellular space] <-> D-Lactate [periplasm]
   Genes: phoE [b0241] or ompN [b1377] or ompC [b2215] or ompF [b0929]

83. Ethanolamine transport via diffusion (extracellular)
   Ethanolamine [extracellular space] <-> Ethanolamine [periplasm]
   Genes: ompF [b0929] or ompN [b1377] or ompC [b2215] or phoE [b0241]

84. Ethanesulfonate transport via diffusion (extracellular to periplasm)
   Ethanesulfonate [extracellular space] <-> Ethanesulfonate [periplasm]
   Genes: ompN [b1377] or ompC [b2215] or phoE [b0241] or ompF [b0929]

85. Ethanol transport via diffusion (extracellular to periplasm)
   Ethanol [extracellular space] <-> Ethanol [periplasm]
   Genes: ompF [b0929] or phoE [b0241] or ompC [b2215] or ompN [b1377]

86. Formaldehyde transport via diffusion (extracellular to periplasm)
   Formaldehyde [extracellular space] <-> Formaldehyde [periplasm]
   Genes: ompF [b0929] or ompN [b1377] or ompC [b2215] or phoE [b0241]

87. Fructose 6-phosphate transport via diffusion (extracellular to periplasm)
   D-Fructose 6-phosphate [extracellular space] <-> D-Fructose 6-phosphate [periplasm]
   Genes: ompC [b2215] or ompN [b1377] or phoE [b0241] or ompF [b0929]

88. Iron (II) transport via diffusion (extracellular to periplasm)
   Fe2+ [extracellular space] <-> Fe2+ [periplasm]
   Genes: ompN [b1377] or phoE [b0241] or ompF [b0929] or ompC [b2215]

89. Iron (III) transport via diffusion (extracellular to periplasm)
   Iron (Fe3+) [extracellular space] <-> Iron (Fe3+) [periplasm]
   Genes: ompC [b2215] or ompN [b1377] or phoE [b0241] or ompF [b0929]

90. Formate transport via diffusion (extracellular to periplasm)
   Formate [extracellular space] <-> Formate [periplasm]
   Genes: phoE [b0241] or ompC [b2215] or ompN [b1377] or ompF [b0929]

91. Glycero-3-phospho-1-inositol transport via diffusion (extracellular to periplasm)
   Sn-Glycero-3-phospho-1-inositol [extracellular space] <-> Sn-Glycero-3-phospho-1-inositol [periplasm]
   Genes: phoE [b0241] or ompN [b1377] or ompC [b2215] or ompF [b0929]

92. Glycerophosphserine transport via diffusion (extracellular to periplasm)
   Glycerophosphoserine [extracellular space] <-> Glycerophosphoserine [periplasm]
   Genes: ompN [b1377] or phoE [b0241] or ompC [b2215] or ompF [b0929]

93. Fructoselysine transporter via diffusion (extracellular)
   Fructoselysine [extracellular space] <-> Fructoselysine [periplasm]
   Genes: phoE [b0241] or ompC [b2215] or ompN [b1377] or ompF [b0929]

94. D-fructuronate transport via diffusion (extracellular)
   D-Fructuronate [extracellular space] <-> D-Fructuronate [periplasm]
   Genes: ompF [b0929] or phoE [b0241] or ompC [b2215] or ompN [b1377]

95. D-fructose transport via diffusion (extracellular to periplasm)
   D-Fructose [extracellular space] <-> D-Fructose [periplasm]
   Genes: phoE [b0241] or ompC [b2215] or ompN [b1377] or ompF [b0929]

96. L-fucose transport via diffusion (extracellular to periplasm)
   L-Fucose [extracellular space] <-> L-Fucose [periplasm]
   Genes: ompF [b0929] or ompC [b2215] or ompN [b1377] or phoE [b0241]

97. Glucose 6-phosphate transport via diffusion (extracellular to periplasm)
   D-Glucose 6-phosphate [extracellular space] <-> D-Glucose 6-phosphate [periplasm]
   Genes: ompF [b0929] or ompN [b1377] or ompC [b2215] or phoE [b0241]

98. D-galactose 1-phosphate transport via diffusion (extracellular to periplasm)
   Alpha-D-Galactose 1-phosphate [extracellular space] <-> Alpha-D-Galactose 1-phosphate [periplasm]
   Genes: phoE [b0241] or ompN [b1377] or ompC [b2215] or ompF [b0929]

99. Beta D-galactose transport via diffusion (extracellular to periplasm)
   Beta D-Galactose [extracellular space] <-> Beta D-Galactose [periplasm]
   Genes: ompF [b0929] or phoE [b0241] or ompC [b2215] or ompN [b1377]

100. Fumarate transport via diffusion (extracellular to periplasm)
   Fumarate [extracellular space] <-> Fumarate [periplasm]
   Genes: ompF [b0929] or ompC [b2215] or ompN [b1377] or phoE [b0241]

101. D-glucose 1-phosphate transport via diffusion
   D-Glucose 1-phosphate [extracellular space] <-> D-Glucose 1-phosphate [periplasm]
   Genes: phoE [b0241] or ompN [b1377] or ompC [b2215] or ompF [b0929]

102. L-galactonate transport via diffusion (extracellular to periplasm)
   L-Galactonate [extracellular space] <-> L-Galactonate [periplasm]
   Genes: ompN [b1377] or ompF [b0929] or phoE [b0241] or ompC [b2215]

103. D-galactonate transport via diffusion (extracellular to periplasm)
   D-Galactonate [extracellular space] <-> D-Galactonate [periplasm]
   Genes: ompC [b2215] or ompN [b1377] or phoE [b0241] or ompF [b0929]

104. D-galactarte transport via diffusion (extracellular to periplasm)
   D-Galactarate [extracellular space] <-> D-Galactarate [periplasm]
   Genes: phoE [b0241] or ompC [b2215] or ompN [b1377] or ompF [b0929]

105. Galactitol transport via diffusion (extracellular to periplasm)
   Galactitol [extracellular space] <-> Galactitol [periplasm]
   Genes: phoE [b0241] or ompC [b2215] or ompN [b1377] or ompF [b0929]

106. D-galacturonate transport via diffusion (extracellular to periplasm)
   D-Galacturonate [extracellular space] <-> D-Galacturonate [periplasm]
   Genes: phoE [b0241] or ompC [b2215] or ompN [b1377] or ompF [b0929]

107. Glycero-3-phosphocholine transport via diffusion (extracellular to periplasm)
   Sn-Glycero-3-phosphocholine [extracellular space] <-> Sn-Glycero-3-phosphocholine [periplasm]
   Genes: ompF [b0929] or ompC [b2215] or ompN [b1377] or phoE [b0241]

108. D-galactose transport via diffusion (extracellular to periplasm)
   D-Galactose [extracellular space] <-> D-Galactose [periplasm]
   Genes: phoE [b0241] or ompC [b2215] or ompN [b1377] or ompF [b0929]

109. D-glucosamine 6-phosphate transport via diffusion (extracellular to periplasm)
   D-Glucosamine 6-phosphate [extracellular space] <-> D-Glucosamine 6-phosphate [periplasm]
   Genes: ompF [b0929] or ompC [b2215] or ompN [b1377] or phoE [b0241]

110. D-glucosamine transport via diffusion (extracellular to periplasm)
   D-Glucosamine [extracellular space] <-> D-Glucosamine [periplasm]
   Genes: phoE [b0241] or ompC [b2215] or ompN [b1377] or ompF [b0929]

111. Glycero-3-phosphoethanolamine transport via diffusion (extracellular to periplasm)
   Sn-Glycero-3-phosphoethanolamine [extracellular space] <-> Sn-Glycero-3-phosphoethanolamine [periplasm]
   Genes: ompN [b1377] or ompF [b0929] or phoE [b0241] or ompC [b2215]

112. Glycerophoglycerol transport via diffusion (extracellular to periplasm)
   Glycerophosphoglycerol [extracellular space] <-> Glycerophosphoglycerol [periplasm]
   Genes: ompF [b0929] or ompN [b1377] or ompC [b2215] or phoE [b0241]

113. Gamma-butyrobetaine transport via diffusion (extracellular to periplasm)
   Gamma-butyrobetaine [extracellular space] <-> Gamma-butyrobetaine [periplasm]
   Genes: phoE [b0241] or ompN [b1377] or ompC [b2215] or ompF [b0929]

114. D-glucuronat transport via diffusion (extracellular to periplasm)
   D-Glucuronate [extracellular space] <-> D-Glucuronate [periplasm]
   Genes: ompF [b0929] or ompN [b1377] or ompC [b2215] or phoE [b0241]

115. GDP transport via diffusion (extracellular to periplasm)
   GDP [extracellular space] <-> GDP [periplasm]
   Genes: ompN [b1377] or phoE [b0241] or ompF [b0929] or ompC [b2215]

116. Glucose transport via diffusion (extracellular to periplasm)
   D-Glucose [extracellular space] <-> D-Glucose [periplasm]
   Genes: ompC [b2215] or ompN [b1377] or phoE [b0241] or ompF [b0929]

117. L-glutamine transport via diffusion (extracellular to periplasm)
   L-Glutamine [extracellular space] <-> L-Glutamine [periplasm]
   Genes: ompN [b1377] or ompC [b2215] or phoE [b0241] or ompF [b0929]

118. D-gluconate transport via diffusion (extracellular to periplasm)
   D-Gluconate [extracellular space] <-> D-Gluconate [periplasm]
   Genes: ompF [b0929] or ompN [b1377] or ompC [b2215] or phoE [b0241]

119. D-glucarate transport via diffusion (extracellular to periplasm)
   D-Glucarate [extracellular space] <-> D-Glucarate [periplasm]
   Genes: ompC [b2215] or ompN [b1377] or phoE [b0241] or ompF [b0929]

120. L-glutamate transport via diffusion (extracellular to periplasm)
   L-Glutamate [extracellular space] <-> L-Glutamate [periplasm]
   Genes: phoE [b0241] or ompC [b2215] or ompN [b1377] or ompF [b0929]

121. Glyceraldehyde transport via diffusion (extracellular to periplasm)
   D-Glyceraldehyde [extracellular space] <-> D-Glyceraldehyde [periplasm]
   Genes: ompC [b2215] or ompN [b1377] or phoE [b0241] or ompF [b0929]

122. D-glucuronate 1-phosphate transport via diffusion (extracellular to periplasm)
   D-Glucuronate 1-phosphate [extracellular space] <-> D-Glucuronate 1-phosphate [periplasm]
   Genes: phoE [b0241] or ompC [b2215] or ompN [b1377] or ompF [b0929]

123. Glycine betaine transport via diffusion (extracellular to periplasm)
   Glycine betaine [extracellular space] <-> Glycine betaine [periplasm]
   Genes: phoE [b0241] or ompC [b2215] or ompN [b1377] or ompF [b0929]